Isoxazoles
Rattus norvegicus, Comparative Toxicogenomics Database, MeSH D007555

Effects on cell and tissue processes:
- Isoxazoles results in decreased aerobic respiration, in Muscle Fibers, Skeletal, Cell Line, Mitochondria (PMID 28942197)
- Acetylcysteine inhibits the reaction [Isoxazoles affects ATP metabolic process], in Muscle Fibers, Skeletal, Cell Line (PMID 28942197)
- Acetylcysteine inhibits the reaction [[Isoxazoles affects ATP metabolic process] which results in decreased abundance of Adenosine Triphosphate], in Muscle Fibers, Skeletal, Cell Line (PMID 28942197)
- [Galactose co-treated with Glucose deficiency] promotes the reaction [Isoxazoles affects ATP metabolic process], in Muscle Fibers, Skeletal, Cell Line (PMID 28942197)
- [Galactose co-treated with Glucose deficiency] promotes the reaction [[Isoxazoles affects ATP metabolic process] which results in decreased abundance of Adenosine Triphosphate], in Muscle Fibers, Skeletal, Cell Line (PMID 28942197)
- Isoxazoles affects ATP metabolic process, in Muscle Fibers, Skeletal, Cell Line, Mitochondria (PMID 28942197)
- [Isoxazoles affects ATP metabolic process] which results in decreased abundance of Adenosine Triphosphate, in Muscle Fibers, Skeletal, Cell Line, Mitochondria (PMID 28942197)
- [Galactose co-treated with Glucose deficiency] promotes the reaction [Isoxazoles results in increased negative regulation of cell population proliferation], in Muscle Fibers, Skeletal, Cell Line (PMID 28942197)
- Isoxazoles results in increased negative regulation of cell population proliferation, in Muscle Fibers, Skeletal, Cell Line (PMID 28942197)
- Isoxazoles results in increased peptidase activator activity involved in apoptotic process, in Muscle Fibers, Skeletal, Cell Line (PMID 28942197)
- [Galactose co-treated with Glucose deficiency] inhibits the reaction [Isoxazoles results in increased positive regulation of glycolytic process], in Muscle Fibers, Skeletal, Cell Line (PMID 28942197)
- Isoxazoles results in increased positive regulation of glycolytic process, in Muscle Fibers, Skeletal, Cell Line (PMID 28942197)
- Acetylcysteine inhibits the reaction [Isoxazoles results in increased positive regulation of superoxide anion generation], in Muscle Fibers, Skeletal, Cell Line, Mitochondria (PMID 28942197)
- Isoxazoles results in increased positive regulation of superoxide anion generation, in Muscle Fibers, Skeletal, Cell Line, Cytosol (PMID 28942197)
- Isoxazoles results in increased positive regulation of superoxide anion generation, in Muscle Fibers, Skeletal, Cell Line, Mitochondria (PMID 28942197)
